TOM subcomplex (TOMM20, TOMM22), mitochondrial
Homo sapiens, CORUM

Tom22 functions as an import receptor for preproteins. It forms a receptor complex with human Tom20. The internal segment of the human Tom22 cytosolic domain is important for the complex formation. The N-terminal domain of Tom22 is important for binding to the mature portion of pre-ornithine transcarbamylase (pOTC). human proteins expressed in COS-7 cells

Synonyms: TOM20-TOM22 complex
Functions: mitochondrion; mitochondrial outer membrane; protein targeting to mitochondrion; mitochondrial transport; protein transmembrane transport; outer mitochondrial membrane protein complex
Cell line: in vitro
Purification: coimmunoprecipitation; far western blotting
Reference: PMID 10982837

Subunits (2):
- TOMM20 (translocase of outer mitochondrial membrane 20): Mitochondrial import receptor subunit TOM20 homolog
- TOMM22 (translocase of outer mitochondrial membrane 22): Mitochondrial import receptor subunit TOM22 homolog
